MNXR119971: alpha-L-rhamnosidase

Reaction: (2S)-hesperetin 7-O-beta-D-glucoside + beta-L-rhamnose = (2S)-hesperidin + H2O
Mass and charge balanced.
Compounds:
- (2S)-hesperetin 7-O-beta-D-glucoside (MNXM1371262; chebi:59015), C22H24O11, charge 0, SMILES COC1=C(O)C=C([C@@H]2CC(=O)C3=C(C=C(O[C@@H]4O[C@H](CO)[C@@H](O)[C@H](O)[C@H]4O)C=C3O)O2)C=C1
- beta-L-rhamnose (MNXM5074; chebi:27586), C6H12O5, charge 0, SMILES C[C@@H]1O[C@H](O)[C@H](O)[C@H](O)[C@H]1O
- (2S)-hesperidin (MNXM736507; chebi:28775), C28H34O15, charge 0, SMILES COC1=C(O)C=C([C@@H]2CC(=O)C3=C(C=C(O[C@@H]4O[C@H](CO[C@@H]5O[C@@H](C)[C@H](O)[C@@H](O)[C@H]5O)[C@@H](O)[C@H](O)[C@H]4O)C=C3O)O2)C=C1
- H2O (WATER; mnx:WATER), H2O, charge 0, SMILES [H]O[H]
EC numbers: 3.2.1.40 (alpha-L-rhamnosidase)

The same reaction in each source database:
- MetaCyc RXN-16249: hesperidin + H2O => hesperitin-7-O-beta-D-glucoside + beta-L-rhamnopyranose
- ModelSEED rxn46354: H2O + Ciratin = beta-L-Rhamnose + hesperitin-7-O-beta-D-glucoside
